# Methylureidoacrylate
KEGG compound C20256
Also called: (Z)-2-Methylureidoacrylate; (Z)-2-Methyl-3-ureidoacrylate; (2Z)-3-(Carbamoylamino)-2-methylprop-2-enoate

Properties
  Formula: C5H8N2O3
  Exact mass: 144.0535
  Mol weight: 144.13

Reactions
  Thymine + Reduced FMN + Oxygen + NADH <=> Methylureidoacrylate + H2O + FMN + NAD+ + H+ (R12546, EC 1.14.99.46)
  Thymine + FMN-N5-peroxide <=> Methylureidoacrylate + FMN-N5-oxide (R12547, EC 1.14.99.46)
  Methylureidoacrylate + H2O <=> Methylaminoacrylate + CO2 + Ammonia (R12623, EC 3.5.1.110)
  Methylureidoacrylate + H2O <=> Methylaminoacrylate + Carbamate (R12624, EC 3.5.1.110)

Cross-references
  PubChem: 405226288
